IFIT2 (interferon-induced protein with tetratricopeptide repeats 2)
Signalling relations curated in SPIKE. Organism: Homo sapiens.

Upstream: ISGF3 activates (+) IFIT2 by transcription regulation [de Veer 1998, PMID 9828129]
Interacts with: IFIT3 (IP) [PMID 16189514]